Receptor: IL23R
Organism: Homo sapiens
Protein name: Interleukin-23 receptor

Ligands in cell-cell communication lists:
- IL23A (Interleukin-23 subunit alpha): listed by Baccin 2019 (via LIANA), CellCall (via LIANA), CellTalkDB, ConnectomeDB2025, Guide to Pharmacology (via LIANA), HPMR (via LIANA), LRdb, NicheNet v1, NicheNet v2, OmniPath ligrecextra, Qiao 2014, Ramilowski 2015, connectomeDB2020, iTALK; secreted ligand; literature supported; stimulation; cytokine; PMID 12023369, 29287995, 33606986, 38287195, 23331499
- IL12B (Interleukin-12 subunit beta): listed by Baccin 2019 (via LIANA), CellCall (via LIANA), CellTalkDB, Guide to Pharmacology (via LIANA), LRdb, NicheNet v1, NicheNet v2, OmniPath ligrecextra, Qiao 2014, Ramilowski 2015, connectomeDB2020, iTALK; secreted ligand; literature supported; predicted; stimulation; cytokine; PMID 17587057, 33606986, 29287995, 12023369, 38287195
- CNTN1 (Contactin-1): listed by Cellinker (via LIANA), NicheNet v2
- TYK2 (Non-receptor tyrosine-protein kinase TYK2): listed by Cellinker (via LIANA)